ENT1 (SGD:S000002320)
Organism: Saccharomyces cerevisiae S288C
Type: Gene Ontology causal activity model

Annotated activities:
- ENT1 has clathrin binding [direct assay: PMID 10449404]
- ENT1 acts in endocytosis [mutant phenotype: PMID 10449404]
- ENT1 acts in actin filament organization [mutant phenotype: PMID 10449404]
- ENT1 acts in actin cortical patch assembly [mutant phenotype: PMID 10449404]
- ENT1 has ubiquitin binding [direct assay: PMID 12529323]
Other statements:
- ENT1 (located in cellular bud neck) [high throughput direct assay: PMID 26928762]
- ENT1 (located in cellular bud tip) [high throughput direct assay: PMID 22842922]
- ENT1 (located in cytoplasm) [high throughput direct assay: PMID 22842922]
- ENT1 (located in early endosome) [direct assay: PMID 10449404]
- ENT1 (located in mating projection tip) [high throughput direct assay: PMID 19053807]
- ENT1 (located in plasma membrane) [mutant phenotype: PMID 31370222]